# livKHMGF

Organism: Escherichia coli K-12 MG1655
Source: RegulonDB 14.5
Location: 3592724-3597560, reverse strand
Promoter sequences: the transcription start is the capital letter

Genes in order:
1. livK (b3458): L-leucine/L-phenylalanine ABC transporter periplasmic binding protein
2. livH (b3457): branched chain amino acid/phenylalanine ABC transporter membrane subunit LivH
3. livM (b3456): branched chain amino acid/phenylalanine ABC transporter membrane subunit LivM
4. livG (b3455): branched chain amino acid/phenylalanine ABC transporter ATP binding subunit LivG
5. livF (b3454): branched chain amino acid/phenylalanine ABC transporter ATP binding subunit LivF

Transcription units:
- livK, livH, livM, livG, livF, from promoter livKp1 (sigma70), start -195 from livK, sequence gtgaattattccgccctttgtgccgttattttatgctgacaaaggcacttttttctgtttAtctatcaataaattcagaat; repressed by Lrp. Strong evidence, PMID 2195019, 1729203.
- livK, livH, livM, livG, livF, from promoter livKp2, start -170 from livK, sequence ttattttatgctgacaaaggcacttttttctgtttatctatcaataaattcagaatattaTctgttcttaatcgactgaaa. Strong evidence, PMID 2195019.
